Reactions recorded in HMDB (Homo sapiens)

6-(3,4-dihydroxy-6-methyl-5-oxooxan-2-yl)-5,7-dihydroxy-2-(4-hydroxyphenyl)-4H-chromen-4-one = 6-{[6-(3,4-dihydroxy-6-methyl-5-oxooxan-2-yl)-5-hydroxy-2-(4-hydroxyphenyl)-4-oxo-4H-chromen-7-yl]oxy}-3,4,5-trihydroxyoxane-2-carboxylic acid
5,8-dihydroxy-4-(4-hydroxyphenyl)-12,12-dimethyl-3,11,14-trioxatetracyclo[8.5.0.0²,⁷.0¹³,¹⁵]pentadeca-1(10),2(7),4,8-tetraen-6-one = 6-(4-{5,8-dihydroxy-12,12-dimethyl-6-oxo-3,11,14-trioxatetracyclo[8.5.0.0²,⁷.0¹³,¹⁵]pentadeca-1(10),2(7),4,8-tetraen-4-yl}phenoxy)-3,4,5-trihydroxyoxane-2-carboxylic acid
5,8-dihydroxy-4-(4-hydroxyphenyl)-12,12-dimethyl-3,11,14-trioxatetracyclo[8.5.0.0²,⁷.0¹³,¹⁵]pentadeca-1(10),2(7),4,8-tetraen-6-one = 3,4,5-trihydroxy-6-{[8-hydroxy-4-(4-hydroxyphenyl)-12,12-dimethyl-6-oxo-3,11,14-trioxatetracyclo[8.5.0.0²,⁷.0¹³,¹⁵]pentadeca-1(10),2(7),4,8-tetraen-5-yl]oxy}oxane-2-carboxylic acid
5,8-dihydroxy-4-(4-hydroxyphenyl)-12,12-dimethyl-3,11,14-trioxatetracyclo[8.5.0.0²,⁷.0¹³,¹⁵]pentadeca-1(10),2(7),4,8-tetraen-6-one = 3,4,5-trihydroxy-6-{[5-hydroxy-4-(4-hydroxyphenyl)-12,12-dimethyl-6-oxo-3,11,14-trioxatetracyclo[8.5.0.0²,⁷.0¹³,¹⁵]pentadeca-1(10),2(7),4,8-tetraen-8-yl]oxy}oxane-2-carboxylic acid
5,8-dihydroxy-4-(4-hydroxyphenyl)-12,12-dimethyl-3,11,14-trioxatetracyclo[8.5.0.0²,⁷.0¹³,¹⁵]pentadeca-1(10),2(7),4,8-tetraen-6-one = (4-{5,8-dihydroxy-12,12-dimethyl-6-oxo-3,11,14-trioxatetracyclo[8.5.0.0²,⁷.0¹³,¹⁵]pentadeca-1(10),2(7),4,8-tetraen-4-yl}phenyl)oxidanesulfonic acid
3,5-dihydroxy-8-(hydroxymethyl)-2-(4-hydroxyphenyl)-8-methyl-4H,8H-pyrano[2,3-f]chromen-4-one = 6-{4-[3,5-dihydroxy-8-(hydroxymethyl)-8-methyl-4-oxo-4H,8H-pyrano[2,3-f]chromen-2-yl]phenoxy}-3,4,5-trihydroxyoxane-2-carboxylic acid
3,5-dihydroxy-8-(hydroxymethyl)-2-(4-hydroxyphenyl)-8-methyl-4H,8H-pyrano[2,3-f]chromen-4-one = 3,4,5-trihydroxy-6-{[5-hydroxy-8-(hydroxymethyl)-2-(4-hydroxyphenyl)-8-methyl-4-oxo-4H,8H-pyrano[2,3-f]chromen-3-yl]oxy}oxane-2-carboxylic acid
3,5-dihydroxy-8-(hydroxymethyl)-2-(4-hydroxyphenyl)-8-methyl-4H,8H-pyrano[2,3-f]chromen-4-one = 3,4,5-trihydroxy-6-{[3-hydroxy-8-(hydroxymethyl)-2-(4-hydroxyphenyl)-8-methyl-4-oxo-4H,8H-pyrano[2,3-f]chromen-5-yl]oxy}oxane-2-carboxylic acid
5,8-dihydroxy-12,12-dimethyl-4-phenyl-3,11,14-trioxatetracyclo[8.5.0.0²,⁷.0¹³,¹⁵]pentadeca-1(10),2(7),4,8-tetraen-6-one = 3,4,5-trihydroxy-6-({8-hydroxy-12,12-dimethyl-6-oxo-4-phenyl-3,11,14-trioxatetracyclo[8.5.0.0²,⁷.0¹³,¹⁵]pentadeca-1(10),2(7),4,8-tetraen-5-yl}oxy)oxane-2-carboxylic acid
5,8-dihydroxy-12,12-dimethyl-4-phenyl-3,11,14-trioxatetracyclo[8.5.0.0²,⁷.0¹³,¹⁵]pentadeca-1(10),2(7),4,8-tetraen-6-one = 3,4,5-trihydroxy-6-({5-hydroxy-12,12-dimethyl-6-oxo-4-phenyl-3,11,14-trioxatetracyclo[8.5.0.0²,⁷.0¹³,¹⁵]pentadeca-1(10),2(7),4,8-tetraen-8-yl}oxy)oxane-2-carboxylic acid
2-(2,4-dihydroxyphenyl)-5-hydroxy-8-(hydroxymethyl)-8-methyl-4H,8H-pyrano[3,2-g]chromen-4-one = 3,4,5-trihydroxy-6-{3-hydroxy-4-[5-hydroxy-8-(hydroxymethyl)-8-methyl-4-oxo-4H,8H-pyrano[3,2-g]chromen-2-yl]phenoxy}oxane-2-carboxylic acid
2-(2,4-dihydroxyphenyl)-5-hydroxy-8-(hydroxymethyl)-8-methyl-4H,8H-pyrano[3,2-g]chromen-4-one = 3,4,5-trihydroxy-6-{5-hydroxy-2-[5-hydroxy-8-(hydroxymethyl)-8-methyl-4-oxo-4H,8H-pyrano[3,2-g]chromen-2-yl]phenoxy}oxane-2-carboxylic acid
2-(2,4-dihydroxyphenyl)-5-hydroxy-8-(hydroxymethyl)-8-methyl-4H,8H-pyrano[3,2-g]chromen-4-one = 6-{[8-(2,4-dihydroxyphenyl)-2-(hydroxymethyl)-2-methyl-6-oxo-2H,6H-pyrano[3,2-g]chromen-5-yl]oxy}-3,4,5-trihydroxyoxane-2-carboxylic acid
5-(2,4-dihydroxyphenyl)-9-hydroxy-14,14-dimethyl-4,12,15-trioxatetracyclo[8.5.0.0³,⁸.0¹¹,¹³]pentadeca-1(10),2,5,8-tetraen-7-one = 3,4,5-trihydroxy-6-(3-hydroxy-4-{9-hydroxy-14,14-dimethyl-7-oxo-4,12,15-trioxatetracyclo[8.5.0.0³,⁸.0¹¹,¹³]pentadeca-1(10),2,5,8-tetraen-5-yl}phenoxy)oxane-2-carboxylic acid
5-(2,4-dihydroxyphenyl)-9-hydroxy-14,14-dimethyl-4,12,15-trioxatetracyclo[8.5.0.0³,⁸.0¹¹,¹³]pentadeca-1(10),2,5,8-tetraen-7-one = 3,4,5-trihydroxy-6-(5-hydroxy-2-{9-hydroxy-14,14-dimethyl-7-oxo-4,12,15-trioxatetracyclo[8.5.0.0³,⁸.0¹¹,¹³]pentadeca-1(10),2,5,8-tetraen-5-yl}phenoxy)oxane-2-carboxylic acid
5-(2,4-dihydroxyphenyl)-9-hydroxy-14,14-dimethyl-4,12,15-trioxatetracyclo[8.5.0.0³,⁸.0¹¹,¹³]pentadeca-1(10),2,5,8-tetraen-7-one = 6-{[5-(2,4-dihydroxyphenyl)-14,14-dimethyl-7-oxo-4,12,15-trioxatetracyclo[8.5.0.0³,⁸.0¹¹,¹³]pentadeca-1(10),2,5,8-tetraen-9-yl]oxy}-3,4,5-trihydroxyoxane-2-carboxylic acid
Kaempferol 3-[apiosyl-(1->2)-galactoside] = 6-(4-{3-[(3-{[3,4-dihydroxy-4-(hydroxymethyl)oxolan-2-yl]oxy}-4,5-dihydroxy-6-(hydroxymethyl)oxan-2-yl)oxy]-5,7-dihydroxy-4-oxo-4H-chromen-2-yl}phenoxy)-3,4,5-trihydroxyoxane-2-carboxylic acid
Kaempferol 3-[apiosyl-(1->2)-galactoside] = 6-({3-[(3-{[3,4-dihydroxy-4-(hydroxymethyl)oxolan-2-yl]oxy}-4,5-dihydroxy-6-(hydroxymethyl)oxan-2-yl)oxy]-7-hydroxy-2-(4-hydroxyphenyl)-4-oxo-4H-chromen-5-yl}oxy)-3,4,5-trihydroxyoxane-2-carboxylic acid
Kaempferol 3-[apiosyl-(1->2)-galactoside] = 6-({3-[(3-{[3,4-dihydroxy-4-(hydroxymethyl)oxolan-2-yl]oxy}-4,5-dihydroxy-6-(hydroxymethyl)oxan-2-yl)oxy]-5-hydroxy-2-(4-hydroxyphenyl)-4-oxo-4H-chromen-7-yl}oxy)-3,4,5-trihydroxyoxane-2-carboxylic acid
6-[({4,5-dihydroxy-6-methyl-3-[(3,4,5-trihydroxy-6-methyloxan-2-yl)oxy]oxan-2-yl}oxy)methyl]oxane-2,3,4,5-tetrol = 3,4,5-trihydroxy-6-({4-hydroxy-2-methyl-6-[(3,4,5,6-tetrahydroxyoxan-2-yl)methoxy]-5-[(3,4,5-trihydroxy-6-methyloxan-2-yl)oxy]oxan-3-yl}oxy)oxane-2-carboxylic acid
6-[({4,5-dihydroxy-6-methyl-3-[(3,4,5-trihydroxy-6-methyloxan-2-yl)oxy]oxan-2-yl}oxy)methyl]oxane-2,3,4,5-tetrol = 3,4,5-trihydroxy-6-({3-hydroxy-2-methyl-6-[(3,4,5,6-tetrahydroxyoxan-2-yl)methoxy]-5-[(3,4,5-trihydroxy-6-methyloxan-2-yl)oxy]oxan-4-yl}oxy)oxane-2-carboxylic acid
6-[({4,5-dihydroxy-6-methyl-3-[(3,4,5-trihydroxy-6-methyloxan-2-yl)oxy]oxan-2-yl}oxy)methyl]oxane-2,3,4,5-tetrol = 6-{[2-({4,5-dihydroxy-6-methyl-2-[(3,4,5,6-tetrahydroxyoxan-2-yl)methoxy]oxan-3-yl}oxy)-4,5-dihydroxy-6-methyloxan-3-yl]oxy}-3,4,5-trihydroxyoxane-2-carboxylic acid
6-[({4,5-dihydroxy-6-methyl-3-[(3,4,5-trihydroxy-6-methyloxan-2-yl)oxy]oxan-2-yl}oxy)methyl]oxane-2,3,4,5-tetrol = 6-{[2-({4,5-dihydroxy-6-methyl-2-[(3,4,5,6-tetrahydroxyoxan-2-yl)methoxy]oxan-3-yl}oxy)-3,5-dihydroxy-6-methyloxan-4-yl]oxy}-3,4,5-trihydroxyoxane-2-carboxylic acid
6-[({4,5-dihydroxy-6-methyl-3-[(3,4,5-trihydroxy-6-methyloxan-2-yl)oxy]oxan-2-yl}oxy)methyl]oxane-2,3,4,5-tetrol = 6-{[6-({4,5-dihydroxy-6-methyl-2-[(3,4,5,6-tetrahydroxyoxan-2-yl)methoxy]oxan-3-yl}oxy)-4,5-dihydroxy-2-methyloxan-3-yl]oxy}-3,4,5-trihydroxyoxane-2-carboxylic acid
6-[({4,5-dihydroxy-6-methyl-3-[(3,4,5-trihydroxy-6-methyloxan-2-yl)oxy]oxan-2-yl}oxy)methyl]oxane-2,3,4,5-tetrol = 6-({2-[({4,5-dihydroxy-6-methyl-3-[(3,4,5-trihydroxy-6-methyloxan-2-yl)oxy]oxan-2-yl}oxy)methyl]-4,5,6-trihydroxyoxan-3-yl}oxy)-3,4,5-trihydroxyoxane-2-carboxylic acid
6-[({4,5-dihydroxy-6-methyl-3-[(3,4,5-trihydroxy-6-methyloxan-2-yl)oxy]oxan-2-yl}oxy)methyl]oxane-2,3,4,5-tetrol = 6-({2-[({4,5-dihydroxy-6-methyl-3-[(3,4,5-trihydroxy-6-methyloxan-2-yl)oxy]oxan-2-yl}oxy)methyl]-3,5,6-trihydroxyoxan-4-yl}oxy)-3,4,5-trihydroxyoxane-2-carboxylic acid
6-[({4,5-dihydroxy-6-methyl-3-[(3,4,5-trihydroxy-6-methyloxan-2-yl)oxy]oxan-2-yl}oxy)methyl]oxane-2,3,4,5-tetrol = 6-({6-[({4,5-dihydroxy-6-methyl-3-[(3,4,5-trihydroxy-6-methyloxan-2-yl)oxy]oxan-2-yl}oxy)methyl]-2,4,5-trihydroxyoxan-3-yl}oxy)-3,4,5-trihydroxyoxane-2-carboxylic acid
5,7-dihydroxy-2-(4-hydroxyphenyl)-3-[(3,4,5-trihydroxy-6-methyloxan-2-yl)oxy]-4H-chromen-4-one = 6-(4-{5,7-dihydroxy-4-oxo-3-[(3,4,5-trihydroxy-6-methyloxan-2-yl)oxy]-4H-chromen-2-yl}phenoxy)-3,4,5-trihydroxyoxane-2-carboxylic acid
5,7-dihydroxy-2-(4-hydroxyphenyl)-3-[(3,4,5-trihydroxy-6-methyloxan-2-yl)oxy]-4H-chromen-4-one = 3,4,5-trihydroxy-6-{[7-hydroxy-2-(4-hydroxyphenyl)-4-oxo-3-[(3,4,5-trihydroxy-6-methyloxan-2-yl)oxy]-4H-chromen-5-yl]oxy}oxane-2-carboxylic acid
(1R,12S,16Z,24E,26E,28Z,32S)-1,18-dihydroxy-12-[1-(4-hydroxy-3-methoxycyclohexyl)propan-2-yl]-19,30-dimethoxy-15,17,21,23,29,35-hexamethyl-11,36-dioxa-4-azatricyclo[30.3.1.0⁴,⁹]hexatriaconta-16,24,26,28-tetraene-2,3,10,14,20-pentone = (4-{2-[(1R,16Z,24E,26E,28Z)-1,18-dihydroxy-19,30-dimethoxy-15,17,21,23,29,35-hexamethyl-2,3,10,14,20-pentaoxo-11,36-dioxa-4-azatricyclo[30.3.1.0⁴,⁹]hexatriaconta-16,24,26,28-tetraen-12-yl]propyl}-2-methoxycyclohexyl)oxidanesulfonic acid
(1R,12S,16Z,24E,26E,28Z,32S)-1,18-dihydroxy-12-[1-(4-hydroxy-3-methoxycyclohexyl)propan-2-yl]-19,30-dimethoxy-15,17,21,23,29,35-hexamethyl-11,36-dioxa-4-azatricyclo[30.3.1.0⁴,⁹]hexatriaconta-16,24,26,28-tetraene-2,3,10,14,20-pentone = [(1R,16Z,24E,26E,28Z)-1-hydroxy-12-[1-(4-hydroxy-3-methoxycyclohexyl)propan-2-yl]-19,30-dimethoxy-15,17,21,23,29,35-hexamethyl-2,3,10,14,20-pentaoxo-11,36-dioxa-4-azatricyclo[30.3.1.0⁴,⁹]hexatriaconta-16,24,26,28-tetraen-18-yl]oxidanesulfonic acid
(1R,16Z,24E,26E,28Z)-1,18-dihydroxy-12-[1-(4-hydroxy-3-methoxycyclohexyl)propan-2-yl]-29-(hydroxymethyl)-19,30-dimethoxy-15,17,21,23,35-pentamethyl-11,36-dioxa-4-azatricyclo[30.3.1.0⁴,⁹]hexatriaconta-16,24,26,28-tetraene-2,3,10,14,20-pentone = {[(1R,16Z,24E,26E,28Z)-1,18-dihydroxy-12-[1-(4-hydroxy-3-methoxycyclohexyl)propan-2-yl]-19,30-dimethoxy-15,17,21,23,35-pentamethyl-2,3,10,14,20-pentaoxo-11,36-dioxa-4-azatricyclo[30.3.1.0⁴,⁹]hexatriaconta-16,24,26,28-tetraen-29-yl]methoxy}sulfonic acid
(1R,16Z,24E,26E,28Z)-1,18-dihydroxy-12-[1-(4-hydroxy-3-methoxycyclohexyl)propan-2-yl]-29-(hydroxymethyl)-19,30-dimethoxy-15,17,21,23,35-pentamethyl-11,36-dioxa-4-azatricyclo[30.3.1.0⁴,⁹]hexatriaconta-16,24,26,28-tetraene-2,3,10,14,20-pentone = (4-{2-[(1R,16Z,24E,26E,28Z)-1,18-dihydroxy-29-(hydroxymethyl)-19,30-dimethoxy-15,17,21,23,35-pentamethyl-2,3,10,14,20-pentaoxo-11,36-dioxa-4-azatricyclo[30.3.1.0⁴,⁹]hexatriaconta-16,24,26,28-tetraen-12-yl]propyl}-2-methoxycyclohexyl)oxidanesulfonic acid
(1R,16Z,24E,26E,28Z)-1,18,23-trihydroxy-12-[1-(4-hydroxy-3-methoxycyclohexyl)propan-2-yl]-19,30-dimethoxy-15,17,21,23,29,35-hexamethyl-11,36-dioxa-4-azatricyclo[30.3.1.0⁴,⁹]hexatriaconta-16,24,26,28-tetraene-2,3,10,14,20-pentone = (2-methoxy-4-{2-[(1R,16Z,24E,26E,28Z)-1,18,23-trihydroxy-19,30-dimethoxy-15,17,21,23,29,35-hexamethyl-2,3,10,14,20-pentaoxo-11,36-dioxa-4-azatricyclo[30.3.1.0⁴,⁹]hexatriaconta-16,24,26,28-tetraen-12-yl]propyl}cyclohexyl)oxidanesulfonic acid
(1R,16Z,24E,26E,28Z)-1,18,23-trihydroxy-12-[1-(4-hydroxy-3-methoxycyclohexyl)propan-2-yl]-19,30-dimethoxy-15,17,21,23,29,35-hexamethyl-11,36-dioxa-4-azatricyclo[30.3.1.0⁴,⁹]hexatriaconta-16,24,26,28-tetraene-2,3,10,14,20-pentone = [(1R,16Z,24E,26E,28Z)-1,23-dihydroxy-12-[1-(4-hydroxy-3-methoxycyclohexyl)propan-2-yl]-19,30-dimethoxy-15,17,21,23,29,35-hexamethyl-2,3,10,14,20-pentaoxo-11,36-dioxa-4-azatricyclo[30.3.1.0⁴,⁹]hexatriaconta-16,24,26,28-tetraen-18-yl]oxidanesulfonic acid
(1R,16Z,24E,26E,28Z)-1,18-dihydroxy-12-[1-(4-hydroxy-3-methoxycyclohexyl)propan-2-yl]-17-(hydroxymethyl)-19,30-dimethoxy-15,21,23,29,35-pentamethyl-11,36-dioxa-4-azatricyclo[30.3.1.0⁴,⁹]hexatriaconta-16,24,26,28-tetraene-2,3,10,14,20-pentone = {[(1R,16Z,24E,26E,28Z)-1,18-dihydroxy-12-[1-(4-hydroxy-3-methoxycyclohexyl)propan-2-yl]-19,30-dimethoxy-15,21,23,29,35-pentamethyl-2,3,10,14,20-pentaoxo-11,36-dioxa-4-azatricyclo[30.3.1.0⁴,⁹]hexatriaconta-16,24,26,28-tetraen-17-yl]methoxy}sulfonic acid
(1R,16Z,24E,26E,28Z)-1,18-dihydroxy-12-[1-(4-hydroxy-3-methoxycyclohexyl)propan-2-yl]-17-(hydroxymethyl)-19,30-dimethoxy-15,21,23,29,35-pentamethyl-11,36-dioxa-4-azatricyclo[30.3.1.0⁴,⁹]hexatriaconta-16,24,26,28-tetraene-2,3,10,14,20-pentone = (4-{2-[(1R,16Z,24E,26E,28Z)-1,18-dihydroxy-17-(hydroxymethyl)-19,30-dimethoxy-15,21,23,29,35-pentamethyl-2,3,10,14,20-pentaoxo-11,36-dioxa-4-azatricyclo[30.3.1.0⁴,⁹]hexatriaconta-16,24,26,28-tetraen-12-yl]propyl}-2-methoxycyclohexyl)oxidanesulfonic acid
(1R,16Z,24E,26E,28Z)-1,18,35-trihydroxy-12-[1-(4-hydroxy-3-methoxycyclohexyl)propan-2-yl]-19,30-dimethoxy-15,17,21,23,29,35-hexamethyl-11,36-dioxa-4-azatricyclo[30.3.1.0⁴,⁹]hexatriaconta-16,24,26,28-tetraene-2,3,10,14,20-pentone = (2-methoxy-4-{2-[(1R,16Z,24E,26E,28Z)-1,18,35-trihydroxy-19,30-dimethoxy-15,17,21,23,29,35-hexamethyl-2,3,10,14,20-pentaoxo-11,36-dioxa-4-azatricyclo[30.3.1.0⁴,⁹]hexatriaconta-16,24,26,28-tetraen-12-yl]propyl}cyclohexyl)oxidanesulfonic acid
(1R,16Z,24E,26E,28Z)-1,18,35-trihydroxy-12-[1-(4-hydroxy-3-methoxycyclohexyl)propan-2-yl]-19,30-dimethoxy-15,17,21,23,29,35-hexamethyl-11,36-dioxa-4-azatricyclo[30.3.1.0⁴,⁹]hexatriaconta-16,24,26,28-tetraene-2,3,10,14,20-pentone = [(1R,16Z,24E,26E,28Z)-1,35-dihydroxy-12-[1-(4-hydroxy-3-methoxycyclohexyl)propan-2-yl]-19,30-dimethoxy-15,17,21,23,29,35-hexamethyl-2,3,10,14,20-pentaoxo-11,36-dioxa-4-azatricyclo[30.3.1.0⁴,⁹]hexatriaconta-16,24,26,28-tetraen-18-yl]oxidanesulfonic acid
(1R,16Z,24E,26E,28Z)-1,18,21-trihydroxy-12-[1-(4-hydroxy-3-methoxycyclohexyl)propan-2-yl]-19,30-dimethoxy-15,17,21,23,29,35-hexamethyl-11,36-dioxa-4-azatricyclo[30.3.1.0⁴,⁹]hexatriaconta-16,24,26,28-tetraene-2,3,10,14,20-pentone = (2-methoxy-4-{2-[(1R,16Z,24E,26E,28Z)-1,18,21-trihydroxy-19,30-dimethoxy-15,17,21,23,29,35-hexamethyl-2,3,10,14,20-pentaoxo-11,36-dioxa-4-azatricyclo[30.3.1.0⁴,⁹]hexatriaconta-16,24,26,28-tetraen-12-yl]propyl}cyclohexyl)oxidanesulfonic acid
(1R,16Z,24E,26E,28Z)-1,18,21-trihydroxy-12-[1-(4-hydroxy-3-methoxycyclohexyl)propan-2-yl]-19,30-dimethoxy-15,17,21,23,29,35-hexamethyl-11,36-dioxa-4-azatricyclo[30.3.1.0⁴,⁹]hexatriaconta-16,24,26,28-tetraene-2,3,10,14,20-pentone = [(1R,16Z,24E,26E,28Z)-1,21-dihydroxy-12-[1-(4-hydroxy-3-methoxycyclohexyl)propan-2-yl]-19,30-dimethoxy-15,17,21,23,29,35-hexamethyl-2,3,10,14,20-pentaoxo-11,36-dioxa-4-azatricyclo[30.3.1.0⁴,⁹]hexatriaconta-16,24,26,28-tetraen-18-yl]oxidanesulfonic acid
(1R,16Z,24E,26E,28Z)-1,15,18-trihydroxy-12-[1-(4-hydroxy-3-methoxycyclohexyl)propan-2-yl]-19,30-dimethoxy-15,17,21,23,29,35-hexamethyl-11,36-dioxa-4-azatricyclo[30.3.1.0⁴,⁹]hexatriaconta-16,24,26,28-tetraene-2,3,10,14,20-pentone = (2-methoxy-4-{2-[(1R,16Z,24E,26E,28Z)-1,15,18-trihydroxy-19,30-dimethoxy-15,17,21,23,29,35-hexamethyl-2,3,10,14,20-pentaoxo-11,36-dioxa-4-azatricyclo[30.3.1.0⁴,⁹]hexatriaconta-16,24,26,28-tetraen-12-yl]propyl}cyclohexyl)oxidanesulfonic acid
(1R,16Z,24E,26E,28Z)-1,15,18-trihydroxy-12-[1-(4-hydroxy-3-methoxycyclohexyl)propan-2-yl]-19,30-dimethoxy-15,17,21,23,29,35-hexamethyl-11,36-dioxa-4-azatricyclo[30.3.1.0⁴,⁹]hexatriaconta-16,24,26,28-tetraene-2,3,10,14,20-pentone = [(1R,16Z,24E,26E,28Z)-1,15-dihydroxy-12-[1-(4-hydroxy-3-methoxycyclohexyl)propan-2-yl]-19,30-dimethoxy-15,17,21,23,29,35-hexamethyl-2,3,10,14,20-pentaoxo-11,36-dioxa-4-azatricyclo[30.3.1.0⁴,⁹]hexatriaconta-16,24,26,28-tetraen-18-yl]oxidanesulfonic acid
(1R,16Z,24E,26E,28Z)-1,18-dihydroxy-12-[2-hydroxy-1-(4-hydroxy-3-methoxycyclohexyl)propan-2-yl]-19,30-dimethoxy-15,17,21,23,29,35-hexamethyl-11,36-dioxa-4-azatricyclo[30.3.1.0⁴,⁹]hexatriaconta-16,24,26,28-tetraene-2,3,10,14,20-pentone = (4-{2-[(1R,16Z,24E,26E,28Z)-1,18-dihydroxy-19,30-dimethoxy-15,17,21,23,29,35-hexamethyl-2,3,10,14,20-pentaoxo-11,36-dioxa-4-azatricyclo[30.3.1.0⁴,⁹]hexatriaconta-16,24,26,28-tetraen-12-yl]-2-hydroxypropyl}-2-methoxycyclohexyl)oxidanesulfonic acid
(1S,16Z,24E,26E,28Z)-12-[1-(2,4-dihydroxy-3-methoxycyclohexyl)propan-2-yl]-1,18-dihydroxy-19,30-dimethoxy-15,17,21,23,29,35-hexamethyl-11,36-dioxa-4-azatricyclo[30.3.1.0⁴,⁹]hexatriaconta-16,24,26,28-tetraene-2,3,10,14,20-pentone = (6-{2-[(1S,16Z,24E,26E,28Z)-1,18-dihydroxy-19,30-dimethoxy-15,17,21,23,29,35-hexamethyl-2,3,10,14,20-pentaoxo-11,36-dioxa-4-azatricyclo[30.3.1.0⁴,⁹]hexatriaconta-16,24,26,28-tetraen-12-yl]propyl}-3-hydroxy-2-methoxycyclohexyl)oxidanesulfonic acid
(1S,16Z,24E,26E,28Z)-12-[1-(2,4-dihydroxy-3-methoxycyclohexyl)propan-2-yl]-1,18-dihydroxy-19,30-dimethoxy-15,17,21,23,29,35-hexamethyl-11,36-dioxa-4-azatricyclo[30.3.1.0⁴,⁹]hexatriaconta-16,24,26,28-tetraene-2,3,10,14,20-pentone = (4-{2-[(1S,16Z,24E,26E,28Z)-1,18-dihydroxy-19,30-dimethoxy-15,17,21,23,29,35-hexamethyl-2,3,10,14,20-pentaoxo-11,36-dioxa-4-azatricyclo[30.3.1.0⁴,⁹]hexatriaconta-16,24,26,28-tetraen-12-yl]propyl}-3-hydroxy-2-methoxycyclohexyl)oxidanesulfonic acid
(1S,16Z,24E,26E,28Z)-12-[1-(2,4-dihydroxy-3-methoxycyclohexyl)propan-2-yl]-1,18-dihydroxy-19,30-dimethoxy-15,17,21,23,29,35-hexamethyl-11,36-dioxa-4-azatricyclo[30.3.1.0⁴,⁹]hexatriaconta-16,24,26,28-tetraene-2,3,10,14,20-pentone = [(1S,16Z,24E,26E,28Z)-12-[1-(2,4-dihydroxy-3-methoxycyclohexyl)propan-2-yl]-1-hydroxy-19,30-dimethoxy-15,17,21,23,29,35-hexamethyl-2,3,10,14,20-pentaoxo-11,36-dioxa-4-azatricyclo[30.3.1.0⁴,⁹]hexatriaconta-16,24,26,28-tetraen-18-yl]oxidanesulfonic acid
(1S,16Z,24E,26E,28Z)-12-[1-(1,4-dihydroxy-3-methoxycyclohexyl)propan-2-yl]-1,18-dihydroxy-19,30-dimethoxy-15,17,21,23,29,35-hexamethyl-11,36-dioxa-4-azatricyclo[30.3.1.0⁴,⁹]hexatriaconta-16,24,26,28-tetraene-2,3,10,14,20-pentone = (4-{2-[(1S,16Z,24E,26E,28Z)-1,18-dihydroxy-19,30-dimethoxy-15,17,21,23,29,35-hexamethyl-2,3,10,14,20-pentaoxo-11,36-dioxa-4-azatricyclo[30.3.1.0⁴,⁹]hexatriaconta-16,24,26,28-tetraen-12-yl]propyl}-4-hydroxy-2-methoxycyclohexyl)oxidanesulfonic acid
(1S,16Z,24E,26E,28Z)-12-[1-(1,4-dihydroxy-3-methoxycyclohexyl)propan-2-yl]-1,18-dihydroxy-19,30-dimethoxy-15,17,21,23,29,35-hexamethyl-11,36-dioxa-4-azatricyclo[30.3.1.0⁴,⁹]hexatriaconta-16,24,26,28-tetraene-2,3,10,14,20-pentone = [(1S,16Z,24E,26E,28Z)-12-[1-(1,4-dihydroxy-3-methoxycyclohexyl)propan-2-yl]-1-hydroxy-19,30-dimethoxy-15,17,21,23,29,35-hexamethyl-2,3,10,14,20-pentaoxo-11,36-dioxa-4-azatricyclo[30.3.1.0⁴,⁹]hexatriaconta-16,24,26,28-tetraen-18-yl]oxidanesulfonic acid
(1R,16Z,24E,26E,28Z)-12-[1-(2,4-dihydroxy-5-methoxycyclohexyl)propan-2-yl]-1,18-dihydroxy-19,30-dimethoxy-15,17,21,23,29,35-hexamethyl-11,36-dioxa-4-azatricyclo[30.3.1.0⁴,⁹]hexatriaconta-16,24,26,28-tetraene-2,3,10,14,20-pentone = (2-{2-[(1R,16Z,24E,26E,28Z)-1,18-dihydroxy-19,30-dimethoxy-15,17,21,23,29,35-hexamethyl-2,3,10,14,20-pentaoxo-11,36-dioxa-4-azatricyclo[30.3.1.0⁴,⁹]hexatriaconta-16,24,26,28-tetraen-12-yl]propyl}-5-hydroxy-4-methoxycyclohexyl)oxidanesulfonic acid
(1R,16Z,24E,26E,28Z)-12-[1-(2,4-dihydroxy-5-methoxycyclohexyl)propan-2-yl]-1,18-dihydroxy-19,30-dimethoxy-15,17,21,23,29,35-hexamethyl-11,36-dioxa-4-azatricyclo[30.3.1.0⁴,⁹]hexatriaconta-16,24,26,28-tetraene-2,3,10,14,20-pentone = (4-{2-[(1R,16Z,24E,26E,28Z)-1,18-dihydroxy-19,30-dimethoxy-15,17,21,23,29,35-hexamethyl-2,3,10,14,20-pentaoxo-11,36-dioxa-4-azatricyclo[30.3.1.0⁴,⁹]hexatriaconta-16,24,26,28-tetraen-12-yl]propyl}-5-hydroxy-2-methoxycyclohexyl)oxidanesulfonic acid
(1R,16Z,24E,26E,28Z)-12-[1-(2,4-dihydroxy-5-methoxycyclohexyl)propan-2-yl]-1,18-dihydroxy-19,30-dimethoxy-15,17,21,23,29,35-hexamethyl-11,36-dioxa-4-azatricyclo[30.3.1.0⁴,⁹]hexatriaconta-16,24,26,28-tetraene-2,3,10,14,20-pentone = [(1R,16Z,24E,26E,28Z)-12-[1-(2,4-dihydroxy-5-methoxycyclohexyl)propan-2-yl]-1-hydroxy-19,30-dimethoxy-15,17,21,23,29,35-hexamethyl-2,3,10,14,20-pentaoxo-11,36-dioxa-4-azatricyclo[30.3.1.0⁴,⁹]hexatriaconta-16,24,26,28-tetraen-18-yl]oxidanesulfonic acid
(1R,16Z,24E,26E,28Z)-12-[1-(3,4-dihydroxy-5-methoxycyclohexyl)propan-2-yl]-1,18-dihydroxy-19,30-dimethoxy-15,17,21,23,29,35-hexamethyl-11,36-dioxa-4-azatricyclo[30.3.1.0⁴,⁹]hexatriaconta-16,24,26,28-tetraene-2,3,10,14,20-pentone = (5-{2-[(1R,16Z,24E,26E,28Z)-1,18-dihydroxy-19,30-dimethoxy-15,17,21,23,29,35-hexamethyl-2,3,10,14,20-pentaoxo-11,36-dioxa-4-azatricyclo[30.3.1.0⁴,⁹]hexatriaconta-16,24,26,28-tetraen-12-yl]propyl}-2-hydroxy-3-methoxycyclohexyl)oxidanesulfonic acid
(1R,16Z,24E,26E,28Z)-12-[1-(3,4-dihydroxy-5-methoxycyclohexyl)propan-2-yl]-1,18-dihydroxy-19,30-dimethoxy-15,17,21,23,29,35-hexamethyl-11,36-dioxa-4-azatricyclo[30.3.1.0⁴,⁹]hexatriaconta-16,24,26,28-tetraene-2,3,10,14,20-pentone = (4-{2-[(1R,16Z,24E,26E,28Z)-1,18-dihydroxy-19,30-dimethoxy-15,17,21,23,29,35-hexamethyl-2,3,10,14,20-pentaoxo-11,36-dioxa-4-azatricyclo[30.3.1.0⁴,⁹]hexatriaconta-16,24,26,28-tetraen-12-yl]propyl}-2-hydroxy-6-methoxycyclohexyl)oxidanesulfonic acid
(1R,16Z,24E,26E,28Z)-12-[1-(3,4-dihydroxy-5-methoxycyclohexyl)propan-2-yl]-1,18-dihydroxy-19,30-dimethoxy-15,17,21,23,29,35-hexamethyl-11,36-dioxa-4-azatricyclo[30.3.1.0⁴,⁹]hexatriaconta-16,24,26,28-tetraene-2,3,10,14,20-pentone = [(1R,16Z,24E,26E,28Z)-12-[1-(3,4-dihydroxy-5-methoxycyclohexyl)propan-2-yl]-1-hydroxy-19,30-dimethoxy-15,17,21,23,29,35-hexamethyl-2,3,10,14,20-pentaoxo-11,36-dioxa-4-azatricyclo[30.3.1.0⁴,⁹]hexatriaconta-16,24,26,28-tetraen-18-yl]oxidanesulfonic acid
(1R,16Z,24E,26E,28Z)-1,18-dihydroxy-12-[1-hydroxy-3-(4-hydroxy-3-methoxycyclohexyl)propan-2-yl]-19,30-dimethoxy-15,17,21,23,29,35-hexamethyl-11,36-dioxa-4-azatricyclo[30.3.1.0⁴,⁹]hexatriaconta-16,24,26,28-tetraene-2,3,10,14,20-pentone = {2-[(1R,16Z,24E,26E,28Z)-1,18-dihydroxy-19,30-dimethoxy-15,17,21,23,29,35-hexamethyl-2,3,10,14,20-pentaoxo-11,36-dioxa-4-azatricyclo[30.3.1.0⁴,⁹]hexatriaconta-16,24,26,28-tetraen-12-yl]-3-(4-hydroxy-3-methoxycyclohexyl)propoxy}sulfonic acid
(1R,16Z,24E,26E,28Z)-1,18-dihydroxy-12-[1-hydroxy-3-(4-hydroxy-3-methoxycyclohexyl)propan-2-yl]-19,30-dimethoxy-15,17,21,23,29,35-hexamethyl-11,36-dioxa-4-azatricyclo[30.3.1.0⁴,⁹]hexatriaconta-16,24,26,28-tetraene-2,3,10,14,20-pentone = (4-{2-[(1R,16Z,24E,26E,28Z)-1,18-dihydroxy-19,30-dimethoxy-15,17,21,23,29,35-hexamethyl-2,3,10,14,20-pentaoxo-11,36-dioxa-4-azatricyclo[30.3.1.0⁴,⁹]hexatriaconta-16,24,26,28-tetraen-12-yl]-3-hydroxypropyl}-2-methoxycyclohexyl)oxidanesulfonic acid
(1R,16Z,24E,26E,28Z)-1,18-dihydroxy-12-[1-(4-hydroxy-3-methoxycyclohexyl)propan-2-yl]-35-(hydroxymethyl)-19,30-dimethoxy-15,17,21,23,29-pentamethyl-11,36-dioxa-4-azatricyclo[30.3.1.0⁴,⁹]hexatriaconta-16,24,26,28-tetraene-2,3,10,14,20-pentone = {[(1R,16Z,24E,26E,28Z)-1,18-dihydroxy-12-[1-(4-hydroxy-3-methoxycyclohexyl)propan-2-yl]-19,30-dimethoxy-15,17,21,23,29-pentamethyl-2,3,10,14,20-pentaoxo-11,36-dioxa-4-azatricyclo[30.3.1.0⁴,⁹]hexatriaconta-16,24,26,28-tetraen-35-yl]methoxy}sulfonic acid
(1R,16Z,24E,26E,28Z)-1,18-dihydroxy-12-[1-(4-hydroxy-3-methoxycyclohexyl)propan-2-yl]-35-(hydroxymethyl)-19,30-dimethoxy-15,17,21,23,29-pentamethyl-11,36-dioxa-4-azatricyclo[30.3.1.0⁴,⁹]hexatriaconta-16,24,26,28-tetraene-2,3,10,14,20-pentone = (4-{2-[(1R,16Z,24E,26E,28Z)-1,18-dihydroxy-35-(hydroxymethyl)-19,30-dimethoxy-15,17,21,23,29-pentamethyl-2,3,10,14,20-pentaoxo-11,36-dioxa-4-azatricyclo[30.3.1.0⁴,⁹]hexatriaconta-16,24,26,28-tetraen-12-yl]propyl}-2-methoxycyclohexyl)oxidanesulfonic acid
(1R,16Z,24E,26E,28Z)-1,18-dihydroxy-12-[1-(4-hydroxy-3-methoxycyclohexyl)propan-2-yl]-23-(hydroxymethyl)-19,30-dimethoxy-15,17,21,29,35-pentamethyl-11,36-dioxa-4-azatricyclo[30.3.1.0⁴,⁹]hexatriaconta-16,24,26,28-tetraene-2,3,10,14,20-pentone = {[(1R,16Z,24E,26E,28Z)-1,18-dihydroxy-12-[1-(4-hydroxy-3-methoxycyclohexyl)propan-2-yl]-19,30-dimethoxy-15,17,21,29,35-pentamethyl-2,3,10,14,20-pentaoxo-11,36-dioxa-4-azatricyclo[30.3.1.0⁴,⁹]hexatriaconta-16,24,26,28-tetraen-23-yl]methoxy}sulfonic acid